Protein: Smad7 (SMAD family member 7)
Organism: Mus musculus
Source: PhosphoSitePlus regulatory sites
Protein type: DNA-binding; Transcription factor
UniProt: O35253

Modified sites with a known effect (4):
- K64 acetylation: RAGCCLGkAVRGAKG | function: protein stabilization; ubiquitination | process: apoptosis, induced | note: inhibits ubiquitination further inducing protein stabilization; inhibits ubiquitination | PMID 12408818; 17098745
- K70 acetylation: GKAVRGAkGHHHPHP | function: protein stabilization; ubiquitination | process: apoptosis, induced | note: inhibits ubiquitination further inducing protein stabilization; inhibits ubiquitination | PMID 12408818; 17098745
- T96 phosphorylation: EADLKALtHSVLKKL | domain MH1 | function: protein degradation; molecular association, regulation; enzymatic activity, inhibited | process: apoptosis, inhibited; transcription, inhibited; signaling pathway regulation | note: negatively regulates and ASK1/TGF-beta/p53 signaling pathways.; inhibits MELK activity induces degradation | PMID 29700281
- S249 phosphorylation: APGGLSDsQLLLEPG | process: transcription, induced; transcription, inhibited | note: Smad7 activates or inhibits transcription depending on promoter context. S249 phosphorylation is important for both activation and inhibition. | PMID 11278814
